Automatic matches of the figure's words to Homo sapiens gene names (unchecked): EZH2, LGALS9, DNMT3A, HAVCR2

Caption: The HPV18 pathway regulates Tim-3/galectin-9 through EZH2-H2K27me3-DNMT3A. HPV18 E6 and E7 regulates EZH2 through direct binding of FOXM1 and E2F-1 the EZH2 promoter in order to activate EZH2 expression; in turn, H3K27me3 is upregulated. EZH2 and H3K27me3 directly interact with the DNMT3A promoter to downregulate its expression. When DNMT3A is decreased, the HAVCR2/LGALS9 promoter region is also demethylated and Tim-3/galectin-9 expression is upregulated.
Paper: Crosstalk between histone modification and DNA methylation orchestrates the epigenetic regulation of the costimulatory factors, Tim-3 and galectin-9, in cervical cancer. Li Zhang, et al. Oncol Rep. 2019 Dec;42(6):2655-2669. PMC6859457, F7
Pathway figure: The HPV18 pathway regulates Tim-3/galectin-9 through EZH2-H2K27me3-DNMT3A
